AMBRA1 regulates cyclin D protein stability and signalling through the RB pathway
The AMBRA1 E3 ligase adaptor regulates the stability of cyclin D. Andrea C. Chaikovsky, et al. Nature. ;592(7856):794-798. PMC8246597, F11

AMBRA1 limits CDK4/6 activity by mediating ubiquitylation and degradation of D-type cyclins as part of the CRL4 E3 ligase complex. Loss of AMBRA1 leads to accumulation of cyclin D protein and decreased sensitivity to CDK4/6 inhibitors, owing to sustained RB phosphorylation and therefore persistent cell cycle progression.

Possible Homo sapiens genes, matched automatically to the figure's text: RBX1, CUL4B, DDB1, AMBRA1, CDK4, CDK6, TRB
Possible Mus musculus genes, matched automatically to the figure's text: Rbx1, Cul4b, Ddb1, Ambra1, Cdk4, Cdk6
